KIF25-AS1 (Homo sapiens): relations recorded in Comparative Toxicogenomics Database
Gene-to-gene relations here were derived automatically, often by joining two papers through a shared chemical. They need not mean that one gene acts on the other.

KIF25-AS1 has its expression controlled by NOG [PMID 27188386].
KIF25-AS1 is affected by CH-223191 [PMID 29704546]; aflatoxin B1 [PMID 30157460]; dorsomorphin [PMID 27188386]; methylmercury chloride [PMID 28001369]; p-chloromercuribenzoic acid [PMID 26272509, 27188386]; rotenone [PMID 29955902]; valproic acid [PMID 27188386].